# cytochrome P450 family 2 subfamily A13
KEGG ortholog K17685
Symbol: CYP2A13
EC: 1.14.14.1

Reactions catalysed
* Aflatoxin M1 + Oxygen + NADPH + H+ <=> Aflatoxin-M1-8,9-epoxide + H2O + NADP+ (R09406)
* Aflatoxin B1 + Oxygen + NADPH + H+ <=> Aflatoxin B1-exo-8,9-epoxide + H2O + NADP+ (R09408)
* 4-(N-Nitrosomethylamino)-1-(3-pyridyl)-1-butanone + Oxygen + NADPH + H+ <=> 4-[(Hydroxymethyl)nitrosoamino]-1-(3-pyridinyl)-1-butanone + H2O + NADP+ (R09421)
* 4-(N-Nitrosomethylamino)-1-(3-pyridyl)-1-butanone + Oxygen + NADPH + H+ <=> 4-Hydroxy-4-(methylnitrosoamino)-1-(3-pyridinyl)-1-butanone + H2O + NADP+ (R09423)
* 4-(Methylnitrosamino)-1-(3-pyridyl)-1-butanol + Oxygen + NADPH + H+ <=> 1-(Methylnitrosoamino)-4-(3-pyridinyl)-1,4-butanediol + H2O + NADP+ (R09424)
* 4-(Methylnitrosamino)-1-(3-pyridyl)-1-butanol + Oxygen + NADPH + H+ <=> alpha-[3-[(Hydroxymethyl)nitrosoamino]propyl]-3-pyridinemethanol + H2O + NADP+ (R09425)

Pathways
* Metabolism of xenobiotics by cytochrome P450 (map00980)
* Chemical carcinogenesis - DNA adducts (map05204)

Functional classification
* KEGG Orthology (KO) > Brite Hierarchies > Protein families: metabolism > Cytochrome P450
* Enzymes > 1. Oxidoreductases > 1.14  Acting on paired donors, with incorporation or reduction of molecular oxygen > 1.14.14  With reduced flavin or flavoprotein as one donor, and incorporation of one atom of oxygen into the other donor > 1.14.14.1  unspecific monooxygenase
* Cytochrome P450 > Cytochrome P450, animal type > CYP2 family

Genes in model organisms
* Homo sapiens (human): CYP2A13

References
* Su T et al. Human cytochrome P450 CYP2A13: predominant expression in the respiratory tract and its high efficiency metabolic activation of a tobacco-specific carcinogen, 4-(methylnitrosamino)-1-(3-pyridyl)-1-butanone. Cancer Res 60:5074-9 (2000)
